Data on one enzyme class from the literature (BRENDA)
Reaction: 23S rRNA uridine2457 = 23S rRNA pseudouridine2457

Natural substrates and products:
- RluE acts as a stand-alone, highly specific enzyme forming the universally conserved pseudouridine at position 2457, located in helix 89 (H89) of the 23S rRNA in the peptidyltransferase center, detailed structure-function analysis to determine the structural elements both in RluE and in 23S rRNA required for RNA-protein interaction and pseudouridine formation; Escherichia coli, Escherichia coli K12 [Tillault 2018]
- 23S rRNA uridine2457 -> 23S rRNA pseudouridine2457; Escherichia coli, Escherichia coli K12 [Tillault 2018]
- 23S rRNA uridine2457 -> 23S rRNA pseudouridine2457 (pseudouridine synthase RluE modifies U2457 in a stem of 23S RNA in Escherichia coli. This modification is located in the peptidyl transferase center of the ribosome.The stem alone is not a good RluE substrate, suggesting RluE undergoes additional interactions with other regions in the ribosome); Escherichia coli [Pan 2007]

Substrates and products:
- RluE recognizes a large part of 23S rRNA comprising both H89 and the single-stranded flanking regions which explains the high substrate specificity of RluE. Within RluE, the target RNA is recognized through sequence-specific contacts with loop L7-8 as well as interactions with loop L1-2 and the flexible N-terminal region; Escherichia coli, Escherichia coli K12 [Tillault 2018]
- 23S rRNA uridine2457 -> 23S rRNA pseudouridine2457 (Escherichia coli pseudouridine synthase RluE targeting a single uridine in helix 89 (H89) in the peptidyltransferase center (PTC) of 23S rRNA. The target of RluE in H89 is Psi2457, analysis, overview); Escherichia coli, Escherichia coli K12 [Tillault 2018]
- 23S rRNA uridine2457 -> 23S rRNA pseudouridine2457 (pseudouridine synthase RluE modifies U2457 in a stem of 23S RNA in Escherichia coli. This modification is located in the peptidyl transferase center of the ribosome. The stem alone is not a good RluE substrate, suggesting RluE undergoes additional interactions with other regions in the ribosome); Escherichia coli [Pan 2007]
- 23S rRNA uridine2457 -> 23S rRNA pseudouridine2457 (the enzyme has an essential Asp at postion 79); Escherichia coli [Del Campo 2001]

KM:
- dissociation constants (KD) of wild-type and mutant enzymes, kinetics, overview; Escherichia coli [Tillault 2018]

kcat:
- 1.7 s-1 for 23S rRNA uridine2457 (pH 7.5, 37°C); Escherichia coli [Tillault 2018]

Function:
- evolution (pseudouridylation is catalyzed by two different systems: stand-alone pseudouridine synthases found in all domains of life and H/ACAribonucleoproteins (RNPs) that are only present in archaea and eukaryotes. All pseudouridine synthases are classified into six families based on the presence of common motifs, which are named after representative enzymes, namely, RluA, RsuA, TruA, TruB, TruD and Pus10); Escherichia coli [Tillault 2018]
- malfunction (inactivation of rluE does not significantly affect growth of or stress tolerance by Streptococcus mutans); Streptococcus mutans [Kim 2012]
- malfunction (introduction of the rluE mutation into a strain carrying an inactivated phosphotransacetylase (pta) gene reverses the effects of the pta mutation, restoring growth rates to wild-type levels); Streptococcus mutans [Kim 2012]
- malfunction (pseudouridine2457 is absent in a ymfC deletion strain, it reappears when the deletion strain is transformed by a rescue plasmid carrying the ymfC structural gene); Escherichia coli [Del Campo 2001]
- physiological function (Pseudouridines are not only found in rRNA but in all types of cellular RNA including mRNAs, tRNAs, small nuclear RNAs, small nucleolar RNAs and long-noncoding RNAs. In general, pseudouridines are thought to play a role in RNA stabilization, structure and correct RNA folding. RluE is a faster pseudouridine synthase than other enzymes which likely enables it to act in the early stages of ribosome formation. Molecular mechanism of RluE forming a highly conserved pseudouridine during ribosome biogenesis, overview); Escherichia coli [Tillault 2018]

Variants:
- generation of the deletion mutants RluE DELTAN(1-35) lacking the N-terminal region deleted at residue 35 and RluE DELTAR158-K161 lacking loop L7-8. Mutant RluE DELTAN(1-35) shows pseudouridylation activity similar to wild-type, while the activity of mutant RluE DELTAR158-K161 is significantly reduced; Escherichia coli [Tillault 2018]
- D79N (inactive mutant enzyme); Escherichia coli [Del Campo 2001]
- D79T (inactive mutant enzyme); Escherichia coli [Del Campo 2001]
- R153A/P155G/R158A/R160A (site-directed mutagenesis, the mutant shows reduced activity compared to wild-type); Escherichia coli [Tillault 2018]
- R196A (site-directed mutagenesis, the mutant shows reduced activity compared to wild-type); Escherichia coli [Tillault 2018]
- R31A/R32A/K33A (site-directed mutagenesis, the mutant shows pseudouridylation activity similar to wild-type); Escherichia coli [Tillault 2018]
- R60A/K61A (site-directed mutagenesis, the mutant shows reduced activity compared to wild-type); Escherichia coli [Tillault 2018]

Subunits:
- 24900, SDS-PAGE; Escherichia coli [Pan 2007]

Molecular weight:
- 24900 Da (24900, SDS-PAGE); Escherichia coli [Pan 2007]

pH optimum:
- 7.5 (assay at); Escherichia coli [Tillault 2018]

Temperature optimum:
- 37 °C (assay at); Escherichia coli [Tillault 2018]

Crystal structure:
- hanging drop vapour diffusion method, crystal structures of the C-terminal, catalytic domain of Escherichia coli RluE at 1.2 A resolution and of full-length RluE at 1.6 A resolution. The crystals of the full-length enzyme contain two molecules in the asymmetric unit and in both molecules the N-terminal domain is disordered. The higher resolution, truncated RluE structure is used for analysis and for comparison to other pseudouridine synthases; Escherichia coli [Pan 2007]

Cloning:
- gene rluE, recombinant expression of His-tagged wild-type and mutant enzymes in Escherichia coli strain AG1 (ME5305); Escherichia coli [Tillault 2018]

Purification:
- recombinant His-tagged wild-type and mutant enzymes from Escherichia coli strain AG1 (ME5305) by nickel affinity chromatography, ultrafiltration, and gel filtration; Escherichia coli [Tillault 2018]

Enzyme: EC 5.4.99.20: 23S rRNA pseudouridine2457 synthase.
Class: Isomerases > Intramolecular transferases > Transferring other groups
Synonyms: pseudouridine synthase, RluE, YmfC
Protein:
- Streptococcus mutans, Streptococcus mutans UA159 [Kim 2012]
- rluE (P75966); Escherichia coli [Pan 2007, Del Campo 2001, Tillault 2018]
Names used:
- pseudouridine synthase; Streptococcus mutans [Kim 2012]
- RluE; Escherichia coli, Streptococcus mutans [Pan 2007, Del Campo 2001, Kim 2012, Tillault 2018]
- YmfC; Escherichia coli [Del Campo 2001]

References:
[Pan 2007] Pan, H.; Ho, J.D.; Stroud, R.M.; Finer-Moore, J. The crystal structure of E. coli rRNA pseudouridine synthase RluE (2007), J. Mol. Biol., 367, 1459-1470.
[Del Campo 2001] Del Campo, M.; Kaya, Y.; Ofengand, J. Identification and site of action of the remaining four putative pseudouridine synthases in Escherichia coli (2001), RNA, 7, 1603-1615.
[Kim 2012] Kim, J.N.; Ahn, S.J.; Seaton, K.; Garrett, S.; Burne, R.A. Transcriptional organization and physiological contributions of the relQ operon of Streptococcus mutans (2012), J. Bacteriol., 194, 1968-1978.
[Tillault 2018] Tillault, A.S.; Schultz, S.K.; Wieden, H.J.; Kothe, U. Molecular determinants for 23S rRNA recognition and modification by the E. coli pseudouridine synthase RluE (2018), J. Mol. Biol., 430, 1284-1294 .